nitrogen fixation I (ferredoxin) (MetaCyc pathway; reactions matched in BKMS-react)

1. 4 reduced ferredoxin + 8 H+ + N2 + 16 ATP + 16 H2O = 4 oxidized ferredoxin + H2 + 2 NH3 + 16 ADP + 16 phosphate
   enzyme: nitrogenase (EC 1.18.6.1); vanadium-dependent nitrogenase (EC 1.18.6.2); nitrogenase (flavodoxin) (EC 1.19.6.1)
   note: multi-step reaction (see R00002+R00067+R00153+R02802+R04782); natural substrates, multi-step reaction, generic, protein
   ids: KEGG R05185; MetaCyc NITROGENASE-RXN,RXN-19345; BRENDA BR40514
Gene names in square brackets are Swiss-Prot proteins with that EC number.